Organism: Saccharomyces cerevisiae S288C
Assembly: Heterotetramer

Components:
1. HAP2 (Transcriptional activator HAP2, UniProt P06774), 1 copy
2. HAP3 (Transcriptional activator HAP3, UniProt P13434), 1 copy
3. HAP4 (Transcriptional activator HAP4, UniProt P14064), 1 copy
4. HAP5 (Transcriptional activator HAP5, UniProt Q02516), 1 copy

Evidence: physical interaction evidence used in manual assertion (ECO:0000353); intact:EBI-2609152
References: PMID 16278450, PMID 31379791

Complex: CCAAT-binding factor complex
Complex Portal accession: CPX-1830
Also called: CBF; HAP complex II; Hap2p/Hap3p/Hap4p/Hap5p-DNA Complex

Transcriptional activator that binds to the 5'-CCAAT-3' consensus elements within promoters required for yeast to grow on nonermentable carbon sources such as cytochrome genes, thus acting as a global regulator of respiration. The Hap2/Hap3/Hap5 trimer is sufficient for CCAAT-specific binding at target promoters. Hap4, is necessary for transcriptional activation and is subject to glucose repression.

Gene Ontology: CCAAT-binding factor complex (GO:0016602); sequence-specific double-stranded DNA binding (GO:1990837); DNA-binding transcription factor activity (GO:0003700); regulation of carbohydrate metabolic process (GO:0006109); regulation of transcription, DNA-templated (GO:0006355)